selenomethylselenocysteine
Oryctolagus cuniculus, Comparative Toxicogenomics Database, MeSH C002979

Selenomethylselenocysteine results in decreased activity of protein:
- GCLC, GSR (PMID 19010315)
